Relations of Homo sapiens TBC1D14 in Comparative Toxicogenomics Database, through Pathway Commons

TBC1D14 is affected by 17beta-estradiol [PMID 22217510, 31614463]; 2-methylcholine [PMID 21179406]; Aflatoxin B2 alpha [PMID 30157460]; Arsenic [PMID 25304211]; FR900359 [PMID 37730182]; Lactic Acid [PMID 30851411]; N(alpha)-methyl-L-tryptophan [PMID 31054353]; acrolein [PMID 32699268]; aflatoxin B1 [PMID 30157460]; all-trans-retinoic acid [PMID 33167477]; alpha-pinene [PMID 32699268]; benzo[a]pyrene [PMID 20064835, 27901495, 30157460]; benzo[a]pyrene diol epoxide I [PMID 19150397]; benzo[e]pyrene [PMID 30157460]; bisphenol A [PMID 29275510, 30816183, 31601247, 32528016, 33221593, 33296240 and 1 more]; cisplatin [PMID 27392435]; copper(II) sulfate [PMID 19549813]; cyclosporin A [PMID 25562108]; diazinon [PMID 22964155]; dicrotophos [PMID 28302478]; fulvestrant [PMID 31601247]; methapyrilene [PMID 30157460]; norethisterone acetate [PMID 22217510]; ozone [PMID 32699268, 35430440]; valproic acid [PMID 29154799].
TBC1D14 is affected by volatile organic compound [PMID 32699268].